Pathway figure: Translational control at the synapse: role of RNA regulators
Paper: Translational control at the synapse: role of RNA regulators. Anna Iacoangeli, et al. Trends Biochem Sci. ;38(1):47-55. PMC3530003, F2
Automatic matches of the figure's words to Homo sapiens gene names (unchecked): GRM1, FMR1, GRM7, GRM8, GRM2, GRM6, GRM5, GRM3, GRM4

Caption: Activation of group I mGluRs (metabotropic glutamate receptors) couples to the translational machinery via the MEK-ERK (mitogen-activated protein kinase kinase/extracellular signal-regulated kinase) pathway. This translational stimulation is counteracted by two translational repression systems acting in series. BC RNAs (here represented by BC1 RNA) repress assembly of 48S initiation complexes [, ] and thus negatively regulate translation that is activated by signaling via the group I mGluR – MEK-ERK pathway []. Analogously, FMRP represses translation that is stimulated via this pathway [, ]. The asterisks associated with the two red inhibition bars indicate that published evidence has implicated FMRP in the repression of initiation or postinitiation steps, or both. Earlier evidence [] suggested a role of FMRP in inhibiting formation of 80S ribosomes, but more recent data [] support a role in stalling elongating ribosomes. The combined actions of translational stimulation and repression are assumed to ensure an appropriate excitability balance at the synapse. Dark green arrows indicate activation, red T-shaped bars indicate inhibition, and light green arrows indicate steps in a pathway.
